Camk2n1 (MGI:MGI:1913509)
Organism: Mus musculus
Type: Gene Ontology causal activity model

Annotated activities:
- Camk2n1 has protein kinase inhibitor activity; input Camk2a [PMID 17350603]
Other statements:
- Camk2n1 (located in postsynaptic density (part of CNS neuron (sensu Vertebrata); part of brain)) [PMID 17350603]
- Camk2n1 (located in synapse (part of brain)) [PMID 17350603]